Pathway figure: Schematic representation of the interplay between cytosolic and chloroplastic processes in isoprenoid synthesis as influenced by bisphosphonate (alendronate and zoledronate) inhibitors and fosmidomycin
Paper: Bisphosphonate Inhibitors Reveal a Large Elasticity of Plastidic Isoprenoid Synthesis Pathway in Isoprene-Emitting Hybrid Aspen. Bahtijor Rasulov, et al. Plant Physiol. 2015 Jun;168(2):532-548. PMC4453795, F9

Caption: Schematic representation of the interplay between cytosolic and chloroplastic processes in isoprenoid synthesis as influenced by bisphosphonate (alendronate and zoledronate) inhibitors and fosmidomycin. Isoprenoid precursors in chloroplasts are derived from recent photosynthates and partly from cytosolic phosphoenolpyruvate (PEP). Chloroplastic isoprenoid synthesis also requires energetic and reductive equivalents that in light are provided by photosynthetic electron transport chain. Bisphosphonate inhibition blocks synthesis of isoprenoids with larger molecular mass (≥C10), whereas fosmidomycin blocks formation of from . Bisphosphonate inhibition leads to a certain activation of transport of cytosolic isoprenoid pathway precursors into chloroplasts at the level of . A number of secondary effects are induced by bisphosphonate inhibitors, including changes in isopentenyl diphosphate isomerase () activity, sharing of the product yield of between and , isoprene synthase (IspS), and chloroplastic and cytosolic transketolase activities. In addition, pathway and photosynthetic reactions dependent on , cytidine triphosphate (CTP), and are also likely inhibited. Postulated main controls are shown by filled arrows and additional probable points of control with empty arrows, whereas the assumed strength of the control is shown by the width of the arrow. The green arrows surrounded by a red line highlight the processes that are inactivated in light but activated in darkness in bisphosphonate-fed leaves. The point of fosmidomycin inhibition of the / pathway, conversion of to by 1-deoxy-d-xylulose 5-phosphate reductoisomerase (DXR; ), is denoted by ⊗. Accumulation of analogs, and , is expected to enhance the feedback regulation of the pathway flux at the level of 1-deoxy-d-xylulose 5-phosphate synthase DXS (). Ac-CoA, Acetyl-coenzyme A; GAP, glyceraldehyde 3-phosphate; HMG-CoA, 3-hydroxy-3-methylglutaryl-coenzyme A; MCT, 4-(cytidine 5-diphospho)-2-C-methyl-d-erythritol synthase; PGA, 3-phosphoglycerate; PPi, diphosphate; PYR, pyruvate; R5P, ribulose 5-phosphate; RuBP, ribulose-1,5-bisphosphate.
